Organism: Campylobacter jejuni subsp. jejuni serotype O:6 (strain 81116 / NCTC 11828)

Member: Lipooligosaccharide heptosyltransferase 2, gene waaF (C8J_1092), UniProt P0DX62, EC 2.4.99.24
  an L-alpha-D-Hep-(1->5)-[alpha-Kdo-(2->4)]-alpha-Kdo-(2->6)-lipid A + ADP-L-glycero-beta-D-manno-heptose = an L-alpha-D-Hep-(1->3)-L-alpha-D-Hep-(1->5)-[alpha-Kdo-(2->4)]-alpha-Kdo-(2->6)-lipid A + ADP + H(+) [RHEA:74071]
  Evidence for the pathway: experimental (PMID:11914340)

Pathway: LOS core biosynthesis (bacterial outer membrane biogenesis) in Campylobacter jejuni subsp. jejuni serotype O:6 (strain 81116 / NCTC 11828).
